# pyruvyl transferase EpsO
KEGG ortholog K19431
Symbol: epsO
EC: 2.-.-.-

Functional classification
- KEGG Orthology (KO) > Not Included in Pathway or Brite > Unclassified: metabolism > Enzymes with EC numbers

Genes in model organisms
- Bacillus subtilis subsp. subtilis 168: epsO

Cross-references
- COG: COG5039
